Relations of Homo sapiens SLC26A7 in Comparative Toxicogenomics Database, through Pathway Commons
Pathway Commons computed the links between genes from records about chemicals. Many just mean that two genes share a chemical or a treatment in the cited papers.

SLC26A7 has its state changed by CXCL8 [PMID 25435355, 28238931]; HSPA1A [PMID 25435355, 31730894].
SLC26A7 is affected by 17beta-estradiol [PMID 23019147, 31614463]; 8-Br-cAMP [PMID 22079614]; CGP 52608 [PMID 28238834]; S-(1,2-dichlorovinyl)-L-cysteine [PMID 35811015]; aflatoxin B1 [PMID 22100608, 27153756]; all-trans-retinoic acid [PMID 31600526]; benzo[a]pyrene [PMID 25435355]; bisphenol A [PMID 31715268, 33296240]; cinnamaldehyde [PMID 19524605]; genistein [PMID 23019147]; methyl methanesulfonate [PMID 23649840]; nickel atom [PMID 24768652, 25583101]; perfluorohexanesulfonic acid [PMID 25812627]; perfluorononanoic acid [PMID 25812627]; perfluorooctanoic acid [PMID 25812627]; tris(2-butoxyethyl) phosphate [PMID 29024780].
SLC26A7 is in a complex with RORA.